Curated chemical-gene interactions, Comparative Toxicogenomics Database
Organism: organism not stated

Effects on cell and tissue processes:
- the compound inhibits the reaction [GPX4 protein inhibits the reaction [Deoxyglucose results in increased apoptotic process]], in Fibroblasts, Cell Line (PMID 10506188)

Compound: diethyl malate (MeSH C058705)
